ALR2 (SGD:S000001844)
Organism: Saccharomyces cerevisiae S288C
Type: Gene Ontology causal activity model

Annotated activities:
- ALR2 acts in magnesium ion transport [direct assay: PMID 12167543]
- ALR2 acts in monoatomic cation transport [mutant phenotype: PMID 9430719]
- ALR2 acts in transmembrane transport [mutant phenotype: PMID 9430719]
- ALR2 has transmembrane transporter activity [mutant phenotype: PMID 9430719]
Other statements:
- ALR2 (located in cell periphery) [high throughput direct assay: PMID 26928762]
- ALR2 (located in plasma membrane) [mutant phenotype: PMID 9430719]